# Diphtheria
KEGG disease H00343
Category: Bacterial infectious disease

Diphtheria is a contagious and potentially life-threatening childhood disease caused by Corynebacterium diphtheriae. In industrialized countries, immunization against diphtheria became widespread in the 1940s and the incidence of the disease markedly decreased. However, diphtheria still remains endemic in several regions including Africa, India, Bangladesh, Vietnam, the tropics, and South America. Moreover, a large proportion of adults in industrialized countries are now susceptible to diphtheria because the protection by vaccine does not last for long time unless periodic booster is given.

## Pathogens
* Corynebacterium diphtheriae
* diphtheria toxin

## Drugs
* Erythromycin
* Erythromycin ethylsuccinate
* Erythromycin lactobionate
* Erythromycin stearate
* Penicillin G potassium
* Penicillin G procaine
* Penicillin G sodium
* Freeze-dried diphtheria antitoxin, equine

## Classification
* Human diseases in ICD-11 classification > 01 Certain infectious or parasitic diseases > Other bacterial diseases > 1C17  Diphtheria
* Genome-based classification of infectious diseases > Bacterial infections > Infections caused by actinobacteria
* Infectious diseases by law in Japan [br08406.html]

## Cross-references
* ICD-11: 1C17
* MeSH: D004165
* MedlinePlus: 001608

## References
* Mattos-Guaraldi AL et al. Diphtheria remains a threat to health in the developing world--an overview. Mem Inst Oswaldo Cruz 98:987-93 (2003) PMID:15049077 [description]
* Galazka AM and Robertson SE. Diphtheria: changing patterns in the developing world and the industrialized world. Eur J Epidemiol 11:107-17 (1995) PMID:7489768
* Galazka AM et al. Resurgence of diphtheria. Eur J Epidemiol 11:95-105 (1995) PMID:7489783
